Organism: Mus musculus

Components:
Brpf3 (Bromodomain and PHD finger-containing protein 3, UniProt B2KF05)
Meaf6 (Chromatin modification-related protein MEAF6, UniProt Q2VPQ9)
Kat6a (Histone acetyltransferase KAT6A, UniProt Q8BZ21)
Ing5 (Inhibitor of growth protein 5, UniProt Q9D8Y8)

EC: 2.3.1.48
Evidence: biological system reconstruction evidence based on inference from background scientific knowledge used in manual assertion (ECO:0005547)

Complex: MOZ3 histone acetyltransferase complex
Complex Portal accession: CPX-802
Also called: Kiaa1286:Ing5:Kat6a:Meaf6 complex; Brpf3:Ing5:Kat6a:Cenp-28 complex; Brpf3:Ing5:Kat6a:Eaf6 complex; Brpf3:Ing5:Moz:Meaf6 complex; Brpf3:Ing5:Myst3:Meaf6 complex; Brpf3:Ing5:Runxbp2:Meaf6 complex; Brpf3:Ing5:Znf220:Meaf6 complex; MOZ HAT complex

Regulates chromatin modification and structure via histone acetylation. The MOZ3 complex is a histone H4-specific acetyltransferase which acetylates free histones H3, H4, H2A and H2B and has been shown to control expression of HOX genes. The complex is a strong co-activator of the RUNX transcription factors, the master regulators of hematopoiesis and is required for the development and maintenance of hematopoietic stem cells.

Properties: The Brpf3 subunit acts as a scaffold protein for this complex. The Ing5 subunit has a PHD-type zinc finger that mediates binding to histone H3 methylated at lysine 4 (H3K4me3), which appears to stimulate the activity of this complex. Histone acetylation by Kat6a increases the affinity of the MOZ HAT complex for chromatin through binding of the Brpf3 bromodomain and Kat6a PHD12 to the acetyllysine modifications, thus creating a positive feedback loop, increasing acetylation of chromatin and up-regulating gene expression.

Gene Ontology: MOZ/MORF histone acetyltransferase complex (GO:0070776); histone acetyltransferase activity (GO:0004402); regulation of transcription, DNA-templated (GO:0006355); nucleus (GO:0005634); regulation of developmental process (GO:0050793); regulation of hemopoiesis (GO:1903706)